Class: enzyme

Ligands:
- AS101 (inhibitor, inhibition; human; PMID 17572009)
- M826 (inhibitor, inhibition; pIC50 7.3; human; PMID 15686936)
- VRT-043198 (inhibitor, inhibition, selective; pKi 9.1; human; Derived from pro-drug belnacasan; PMID 17289835)
- Z-YVAD-FMK (inhibitor, inhibition, selective; human; PMID 12097652)
- pralnacasan (inhibitor, inhibition; pKi 9.0; human; PMID 16375749)
- uracil 20 (inhibitor, inhibition, selective; pIC50 8.0; human; PMID 29648825)

Target: Caspase 1
Family: C14: Caspase
Genes: human CASP1; mouse Casp1; rat Casp1